CD81 (CD81 molecule)
Signalling relations curated in SPIKE. Organism: Homo sapiens.

Interacts with: DLG5 (IP) [PMID 16169070]; ZBTB16 (IP) [PMID 16169070]; CD19 [PMID 7690834]; INO80B (IP) [PMID 16169070]; HLA-B (Y2H) [PMID 17145710, 17353931]; CD9 (IP) [PMID 16189514]; TRAF6 (Y2H) [PMID 17145710, 17353931]